TXNIP: pathway-derived functional interactions
Reactome functional interaction network. Organism: Homo sapiens.

TXNIP inhibits (-) [inhibition, same complex, shared input] TXN.
TXNIP inhibits (-) [inhibition] FOXO4.
TXNIP inhibits (-) and is acted on by [expression control, inhibition] EP300.
TXNIP is acted on by [expression control] BCL3, FOXA1, STAT1, STAT2.
TXNIP is functionally linked, without direction, to [same complex, shared input] NLRP3.
TXNIP is inhibited by (-) [inhibition] HMOX1.